Reaction: sn-glycero-3-phospho-1D-myo-inositol [side 1] + H(+) [side 1] + ADP [side 1] + phosphate [side 1] = sn-glycero-3-phospho-1D-myo-inositol [side 2] + ATP [side 1] + H2O [side 1]
Mass and charge balanced. Transport between compartments.

The same reaction in each source database:
- BiGG: ADP C10H12N5O10P2 [cytosol] + Sn-Glycero-3-phospho-1-inositol [cytosol] + H+ [cytosol] + Phosphate [cytosol] = ATP C10H12N5O13P3 [cytosol] + H2O H2O [cytosol] + Sn-Glycero-3-phospho-1-inositol [periplasm]
- ModelSEED: H2O [inside] + ATP [inside] + sn-glycero-3-Phospho-1-inositol [outside] = ADP [inside] + Phosphate [inside] + H+ [inside] + sn-glycero-3-Phospho-1-inositol [inside]

Names: Sn-glycerol-3-phosphoethanolamine transport via ABC system (periplasm); sn-glycerol-3-phosphoethanolamine transport via ABC system (periplasm); G3PIabcpp; sn-glycerol-3-phosphoethanolamine transport via ABC system

Source identifiers: BiGG G3PIabcpp, ModelSEED rxn08563
MetaNetX MNXR99887
